O-phospho-L-seryl-tRNA(Cys) (cpd43291) in ModelSEED biochemistry

Formed in:
- ATP + phosphoserine + tRNA(Cys) <=> PPi + AMP + O-phospho-L-seryl-tRNA(Cys) (rxn49696)
Consumed in:
- H+ + H2S + O-phospho-L-seryl-tRNA(Cys) <=> Phosphate + L-Cysteinyl-tRNA(Cys) (rxn49698)